Reaction: UDP-D-galactose <-> UDP-D-galacto-1,4-furanose (SABIO-RK)
Pathways: Amino sugar and nucleotide sugar metabolism; Biosynthesis of nucleotide sugars; Galactose metabolism; Metabolic pathways; O-Antigen nucleotide sugar biosynthesis
KEGG Reaction: R00505